GTF2I (general transcription factor IIi)
Homo sapiens, PhosphoSitePlus regulatory sites

Protein type: DNA-binding; Transcription, coactivator/corepressor
UniProt: P78347-2

Modified sites with a known effect (14):
- K219 monomethylation: GGSCGPIkVKTEPTE | function: molecular association, regulation | protein binding: L3MBTL iso4 (induced) | PMID 23583077
- K221 sumoylation: SCGPIKVkTEPTEDS | function: molecular association, regulation | process: carcinogenesis, induced; cell growth, induced | protein binding: HDAC3 (disrupted) | PMID 25869096
- K240 sumoylation: EMAAVTVkEESEDPD | function: molecular association, regulation | process: carcinogenesis, induced; cell growth, induced | protein binding: HDAC3 (disrupted) | PMID 25869096
- Y248 phosphorylation: EESEDPDyYQYNIQG | function: molecular association, regulation | process: cell cycle regulation; transcription, induced; transcription, altered | protein binding: ERK1 (induced) | PMID 11313464; 11373296; 11934902; 16314517
- Y249 phosphorylation: ESEDPDYyQYNIQAG | function: activity, induced; intracellular localization | process: transcription, induced; transcription, altered | PMID 14623887; 15664986; 16738337; 20568114; 9837922
- Y357 phosphorylation: QSHVEDLyVEGLPEG | domain GTF2I | process: transcription, altered | PMID 11373296
- S371 phosphorylation: GIPFRRPsTYGIPRL | domain GTF2I | function: molecular association, regulation | process: transcription, altered | protein binding: SMAD3 (induced) | PMID 16055503
- S412 phosphorylation: GIPFRRPsTYGIPRL | domain GTF2I | process: transcription, induced | PMID 12082086
- Y462 phosphorylation: EAHPNDLyVEGLPEN | domain GTF2I | process: transcription, altered | PMID 11373296
- Y611 phosphorylation: KPELVISyLPPGMAS | process: cell cycle regulation; transcription, induced; transcription, altered | PMID 11934902; 14623887; 16314517
- S627 phosphorylation: INTKALQsPKRPRSP | process: transcription, altered | PMID 10648599
- S633 phosphorylation: QSPKRPRsPGSNSKV | process: transcription, altered | PMID 10648599
- S743 phosphorylation: GVPFRRPsTFGIPRL | domain GTF2I | function: molecular association, regulation | process: transcription, altered | protein binding: SMAD3 (induced) | PMID 16055503
- S784 phosphorylation: GVPFRRPsTFGIPRL | domain GTF2I | process: transcription, induced | PMID 12082086
